CS (citrate synthase)
Homo sapiens, PhosphoSitePlus regulatory sites

Protein type: Carbohydrate Metabolism - citrate (TCA) cycle; Carbohydrate Metabolism - glyoxylate and dicarboxylate; EC 2.3.3.1; Mitochondrial; Transferase
UniProt: O75390

Modified sites with a known effect (1):
- K395 trimethylation: LLEQGKAkNPWPNVD | domain Citrate_synt | function: enzymatic activity, inhibited | PMID 28887308
